Pathway: IMP biosynthesis via de novo pathway
Organism: Campylobacter jejuni subsp. jejuni serotype O:23/36 (strain 81-176)

Class: Purine metabolism

Sub-pathway: 5-amino-1-(5-phospho-D-ribosyl)imidazole from N(2)-formyl-N(1)-(5-phospho-D-ribosyl)glycinamide
Step 1 of 2: Phosphoribosylformylglycinamidine synthase subunit PurL, gene purL (CJJ81176_0978), UniProt A1VZU6, EC 6.3.5.3
  N(2)-formyl-N(1)-(5-phospho-beta-D-ribosyl)glycinamide + L-glutamine + ATP + H2O = 2-formamido-N(1)-(5-O-phospho-beta-D-ribosyl)acetamidine + L-glutamate + ADP + phosphate + H(+) [RHEA:17129]
  Location: Cytoplasm
  Function: Part of the phosphoribosylformylglycinamidine synthase complex involved in the purines biosynthetic pathway. Catalyzes the ATP-dependent conversion of formylglycinamide ribonucleotide (FGAR) and glutamine to yield formylglycinamidine ribonucleotide (FGAM) and glutamate. The FGAM synthase complex is composed of three subunits. PurQ produces an ammonia molecule by converting glutamine to glutamate. PurL transfers the ammonia molecule to FGAR to form FGAM in an ATP-dependent manner. PurS interacts with PurQ and PurL and is thought to assist in the transfer of the ammonia molecule from PurQ to PurL.
  Evidence for the pathway: by sequence model

Sub-pathway: 5-amino-1-(5-phospho-D-ribosyl)imidazole-4-carboxamide from 5-amino-1-(5-phospho-D-ribosyl)imidazole-4-carboxylate
Step 1 of 2: Phosphoribosylaminoimidazole-succinocarboxamide synthase, gene purC (CJJ81176_0540), UniProt A1VYM4, EC 6.3.2.6
  5-amino-1-(5-phospho-D-ribosyl)imidazole-4-carboxylate + L-aspartate + ATP = (2S)-2-[5-amino-1-(5-phospho-beta-D-ribosyl)imidazole-4-carboxamido]succinate + ADP + phosphate + 2 H(+) [RHEA:22628]
  Evidence for the pathway: by sequence model

Sub-pathway: 5-formamido-1-(5-phospho-D-ribosyl)imidazole-4-carboxamide from 5-amino-1-(5-phospho-D-ribosyl)imidazole-4-carboxamide (10-formyl THF route)
Step 1 of 1: Bifunctional purine biosynthesis protein PurH, gene purH (CJJ81176_0976), UniProt A1VZU4, EC 2.1.2.3, 3.5.4.10
  (6R)-10-formyltetrahydrofolate + 5-amino-1-(5-phospho-beta-D-ribosyl)imidazole-4-carboxamide = 5-formamido-1-(5-phospho-D-ribosyl)imidazole-4-carboxamide + (6S)-5,6,7,8-tetrahydrofolate [RHEA:22192]
  IMP + H2O = 5-formamido-1-(5-phospho-D-ribosyl)imidazole-4-carboxamide [RHEA:18445]
  Evidence for the pathway: by sequence model

Sub-pathway: IMP from 5-formamido-1-(5-phospho-D-ribosyl)imidazole-4-carboxamide
Step 1 of 1: Bifunctional purine biosynthesis protein PurH, gene purH (CJJ81176_0976), UniProt A1VZU4, EC 2.1.2.3, 3.5.4.10
  (6R)-10-formyltetrahydrofolate + 5-amino-1-(5-phospho-beta-D-ribosyl)imidazole-4-carboxamide = 5-formamido-1-(5-phospho-D-ribosyl)imidazole-4-carboxamide + (6S)-5,6,7,8-tetrahydrofolate [RHEA:22192]
  IMP + H2O = 5-formamido-1-(5-phospho-D-ribosyl)imidazole-4-carboxamide [RHEA:18445]
  Evidence for the pathway: by sequence model
